Verlingue2016 - Signalling pathway that control S-phase entry and geroconversion - Boolean Model (SBML model, repository sybila/biodivine-boolean-models)

Verlingue2016 - Signalling pathway that control S-phase entry and geroconversion - Boolean Model
This model is described in the article:
A comprehensive approach to the molecular determinants of lifespan using a Boolean model of geroconversion.
Verlingue L, Dugourd A, Stoll G, Barillot E, Calzone L, Londoño-Vallejo A.
Aging Cell 2016 Sep; :
Abstract:
Altered molecular responses to insulin and growth factors (GF) are responsible for late-life shortening diseases such as type-2 diabetes mellitus (T2DM) and cancers. We have built a network of the signaling pathways that control S-phase entry and a specific type of senescence called geroconversion. We have translated this network into a Boolean model to study possible cell phenotype outcomes under diverse molecular signaling conditions. In the context of insulin resistance, the model was able to reproduce the variations of the senescence level observed in tissues related to T2DM's main morbidity and mortality. Furthermore, by calibrating the pharmacodynamics of mTOR inhibitors, we have been able to reproduce the dose-dependent effect of rapamycin on liver degeneration and lifespan expansion in wild-type and HER2-neu mice. Using the model, we have finally performed an in silico prospective screen of the risk-benefit ratio of rapamycin dosage for healthy lifespan expansion strategies. We present here a comprehensive prognostic and predictive systems biology tool for human aging.


Species
- Insulin: levels 0-1; fixed
- GF: levels 0-1; fixed
- Senescence: levels 0-1
- G1_S: levels 0-1
- MAPK: levels 0-1
- p16: levels 0-1
- MDM2: levels 0-1
- p53: levels 0-1
- p21: levels 0-1
- AKT: levels 0-1
- mTORC1_S6K1: levels 0-1
- ATP: levels 0-1
- IRS_PIK3CA: levels 0-1
- AMPK: levels 0-1
- PTEN: levels 0-1
- TSC: levels 0-1
- MYC: levels 0-1
- CDK2: levels 0-1
- pRB: levels 0-1
- E2F1: levels 0-1
- PRC: levels 0-1
- Metabolism: levels 0-1
- PP2A: levels 0-1
- FOXO: levels 0-1
- PP1C: levels 0-1
- Therapy: levels 0-1; fixed

Logical rules
- Senescence: level 1 if p16 = 0 and p21 = 1 and mTORC1_S6K1 = 1 or p16 = 1; otherwise 0
   inputs: p16 (activates), p21 (activates), mTORC1_S6K1 (activates)
- G1_S: level 1 if p21 = 0 and CDK2 = 1 and E2F1 = 1 and Metabolism = 1; otherwise 0
   inputs: p21 (inhibits), CDK2 (activates), E2F1 (activates), Metabolism (activates)
- MAPK: level 1 if GF = 1 and PP2A = 0; otherwise 0
   inputs: GF (activates), PP2A (inhibits)
- p16: level 1 if MAPK = 1 and p53 = 0 and E2F1 = 0 and PRC = 0; otherwise 0
   inputs: MAPK (activates), p53 (inhibits), E2F1 (inhibits), PRC (inhibits)
- MDM2: level 1 if p16 = 0 and p53 = 0 and AKT = 1 and mTORC1_S6K1 = 0 and MYC = 0 and E2F1 = 0 or p16 = 0 and p53 = 1 and mTORC1_S6K1 = 0 and MYC = 0 and E2F1 = 0 or p16 = 1 and mTORC1_S6K1 = 0 and MYC = 0 and E2F1 = 0; otherwise 0
   inputs: p16 (activates), p53 (activates), AKT (activates), mTORC1_S6K1 (inhibits), MYC (inhibits), E2F1 (inhibits)
- p53: level 1 if MDM2 = 0; otherwise 0
   inputs: MDM2 (inhibits)
- p21: level 1 if p53 = 0 and AKT = 0 and MYC = 0 and FOXO = 1 or p53 = 1 and AKT = 0 and MYC = 0; otherwise 0
   inputs: p53 (activates), AKT (inhibits), MYC (inhibits), FOXO (activates)
- AKT: level 1 if IRS_PIK3CA = 0 and PTEN = 0 and CDK2 = 1 and PP2A = 0 or IRS_PIK3CA = 1 and PTEN = 0 and PP2A = 0; otherwise 0
   inputs: IRS_PIK3CA (activates), PTEN (inhibits), CDK2 (activates), PP2A (inhibits)
- mTORC1_S6K1: level 1 if AMPK = 0 and TSC = 0; otherwise 0
   inputs: AMPK (inhibits), TSC (inhibits)
- ATP: level 1 if Metabolism = 1; otherwise 0
   inputs: Metabolism (activates)
- IRS_PIK3CA: level 1 if Insulin = 1 and mTORC1_S6K1 = 0; otherwise 0
   inputs: Insulin (activates), mTORC1_S6K1 (inhibits)
- AMPK: level 1 if p53 = 1 and ATP = 0; otherwise 0
   inputs: p53 (activates), ATP (inhibits)
- PTEN: level 1 if p53 = 1 and AKT = 0; otherwise 0
   inputs: p53 (activates), AKT (inhibits)
- TSC: level 1 if MAPK = 0 and AKT = 0 and AMPK = 1; otherwise 0
   inputs: MAPK (inhibits), AKT (inhibits), AMPK (activates)
- MYC: level 1 if MAPK = 1 and p53 = 0 and mTORC1_S6K1 = 1 and E2F1 = 1; otherwise 0
   inputs: MAPK (activates), p53 (inhibits), mTORC1_S6K1 (activates), E2F1 (activates)
- CDK2: level 1 if p21 = 0 and mTORC1_S6K1 = 1 and MYC = 0 and E2F1 = 1 or p21 = 0 and mTORC1_S6K1 = 1 and MYC = 1; otherwise 0
   inputs: p21 (inhibits), mTORC1_S6K1 (activates), MYC (activates), E2F1 (activates)
- pRB: level 1 if CDK2 = 0; otherwise 0
   inputs: CDK2 (inhibits)
- E2F1: level 1 if GF = 0 and MYC = 1 and pRB = 0 and E2F1 = 1 or GF = 1 and pRB = 0 and E2F1 = 1; otherwise 0
   inputs: GF (activates), MYC (activates), pRB (inhibits), E2F1 (activates)
- PRC: level 1 if AKT = 0 and MYC = 1; otherwise 0
   inputs: AKT (inhibits), MYC (activates)
- Metabolism: level 1 if MAPK = 0 and AKT = 0 and mTORC1_S6K1 = 1 and PP1C = 1 or MAPK = 0 and AKT = 1 and mTORC1_S6K1 = 1 or MAPK = 1 and AKT = 0 and PP1C = 1 or MAPK = 1 and AKT = 1; otherwise 0
   inputs: MAPK (activates), AKT (activates), mTORC1_S6K1 (activates), PP1C (activates)
- PP2A: level 1 if mTORC1_S6K1 = 0; otherwise 0
   inputs: mTORC1_S6K1 (inhibits)
- FOXO: level 1 if MAPK = 0 and p16 = 0 and AKT = 0 and AMPK = 0 and Metabolism = 1 or MAPK = 0 and p16 = 0 and AKT = 0 and AMPK = 1 or MAPK = 0 and p16 = 1 and AKT = 0; otherwise 0
   inputs: MAPK (inhibits), p16 (activates), AKT (inhibits), AMPK (activates), Metabolism (activates)
- PP1C: level 1 if MAPK = 0 and AKT = 1 or MAPK = 1; otherwise 0
   inputs: MAPK (activates), AKT (activates)